Automatic matches of the figure's words to Homo sapiens gene names (unchecked): GEMIN4, DDX20, GEMIN2, GEMIN8, GEMIN6, GEMIN7, OLIG2, GEMIN5, MDM2
Automatic matches of the figure's words to Mus musculus gene names (unchecked): Gemin4, Ddx20, Gemin2, Gemin8, Gemin6, Gemin7, Olig2, Gemin5, Mdm2

Caption: Schematic drawing the model of this study. Ddx20 deletion leads to SMN degradation and dysregulation of snRNA repertoires, indicating that Ddx20 contributes to SMN complex maintenance and snRNP assembly. Ddx20 ablation also promotes the p53 stabilization and the expression of its target genes through DNA damage and splicing dysregulation of Mdm2 mRNA, resulting in apoptosis and cell cycle arrest in NPCs and OPCs. These results suggest that Ddx20 suppresses the p53 pathway through genome stabilization and splicing regulation of Mdm2 mRNA. Importantly, Olig2-mediated Ddx20 stabilization contributes to SMN complex maintenance and normal snRNP assembly, leading to the inhibition of p53-mediated apoptosis and cell cycle arrest in NPCs.
Paper: Ddx20, an Olig2 binding factor, governs the survival of neural and oligodendrocyte progenitor cells via proper Mdm2 splicing and p53 suppression. Norihisa Bizen, et al. Cell Death Differ. 2022 May;29(5):1028-1041. PMC9090832, F7
Pathway figure: Olig2-Ddx20 axis-mediated suppression of p53 pathway
